FOXF1 (forkhead box F1)
Homo sapiens, OmniPath curated transcription factor targets

Targets, with the resources that list them (2):
- CDH1 (cadherin 1): CollecTRI, DoRothEA, TRRUST; PMID 24186199
- GH2 (growth hormone 2): CollecTRI, DoRothEA, DoRothEA-A, ExTRI, HTRI, HTRIdb, NTNU.Curated, SIGNOR, TRRUST; PMID 16772323
